Ischemic preconditioning (IPC): signaling pathways and targets
Ischemic preconditioning: the role of mitochondria and aging. Andrew P. Wojtovich, et al. Exp Gerontol. ;47(1):1-7. PMC3245324, F2

Ischemic preconditioning (IPC): signaling pathways and targets. IPC elicits protection through a complex signaling cascade that converges on the mitochondrion. This schematic, while not comprehensive, focuses on functional and regulatory interactions discussed in this review. Aging results in the loss of IPC which may result from modifications to this signal transduction pathway, many components of which have been shown to be altered with age. For a comprehensive overview of IPC kinase signaling please refer to (). Abbreviations: IPC, ischemic preconditioning; GPCRs, G protein coupled receptors; GFRs, growth factor receptors; SIRT1, Sirtuin 1; eNOS, endothelial nitric oxide synthase; MAPKs, Mitogen-activated protein kinases; mTOR, mammalian target of rapamycin; PI3K, phosphatidylinositol 3-kinase; Akt, Protein Kinase B; PDK-1, pyruvate dehydrogenase kinase; PKA, protein kinase A; PTEN, Phosphatase and tensin homolog; PLC/D, Phospholipase C/D; p90RSK, p90 ribosomal S6 kinase; PKCδ/ε, protein kinase C δ/ε; p70S6K, p70S6 kinase; AMPK, AMP-activated protein kinase; ROS, reactive oxygen species; GSK-3β, glycogen synthase kinase-3β; ETC, electron transport chain; KATP, ATP-sensitive potassium channel; PT Pore, permeability transition pore.

Text mining of the figure suggests these Homo sapiens genes: MTOR, PDK1, PTEN, SRC
Text mining of the figure suggests these Mus musculus genes: Mtor, pk, pl, Pdk1, Pten, Src, Pt
